# beta-glucan degradation locus of Bacteroides cellulosilyticus (PUL0551)

Experimentally studied polysaccharide utilization locus (dbCAN-PUL).
Substrate: beta-glucan
Direction: degradation
Organism: Bacteroides cellulosilyticus
Genome: CP012801.1, 5665654-5677137
Loci: BcellWH2_04351-BcellWH2_04356
Evidence: RNA-Seq
PMID: 23976882
CAZyme families: GH16_3,GH3
Paper: Effects of diet on resource utilization by a model human gut microbiota containing Bacteroides cellulosilyticus WH2, a symbiont with an extensive glycobiome. 23976882, PLoS Biol. 2013;11(8):e1001637. doi: 10.1371/journal.pbio.1001637. Epub 2013 Aug 20.

The human gut microbiota is an important metabolic organ, yet little is known about how its individual species interact, establish dominant positions, and respond to changes in environmental factors such as diet. In this study, gnotobiotic mice were colonized with an artificial microbiota comprising 12 sequenced human gut bacterial species and fed oscillating diets of disparate composition. Rapid, reproducible, and reversible changes in the structure of this assemblage were observed. Time-series microbial RNA-Seq analyses revealed staggered functional responses to diet shifts throughout the assemblage that were heavily focused on carbohydrate and amino acid metabolism. High-resolution shotgun metaproteomics confirmed many of these responses at a protein level. One member, Bacteroides cellulosilyticus WH2, proved exceptionally fit regardless of diet. Its genome encoded more carbohydrate active enzymes than any previously sequenced member of the Bacteroidetes. Transcriptional profiling indicated that B. cellulosilyticus WH2 is an adaptive forager that tailors its versatile carbohydrate utilization strategy to available dietary polysaccharides, with a strong emphasis on plant-derived xylans abundant in dietary staples like cereal grains. Two highly expressed, diet-specific polysaccharide utilization loci (PULs) in B. cellulosilyticus WH2 were identified, one with characteristics of xylan utilization systems. Introduction of a B. cellulosilyticus WH2 library comprising >90,000 isogenic transposon mutants into gnotobiotic mice, along with the other artificial community members, confirmed that these loci represent critical diet-specific fitness determinants. Carbohydrates that trigger dramatic increases in expression of these two loci and many of the organism's 111 other predicted PULs were identified by RNA-Seq during in vitro growth on 31 distinct carbohydrate substrates, allowing us to better interpret in vivo RNA-Seq and proteomics data. These results offer insight into how gut microbes adapt to dietary perturbations at both a community level and from the perspective of a well-adapted symbiont with exceptional saccharolytic capabilities, and illustrate the value of artificial communities.

Genes in order:

BcellWH2_04351 (pfeA_7), 1-3255 (+): transporter, TC 1.B.14.6.1
BcellWH2_04352, 3275-4846 (+): SusD family protein
BcellWH2_04353, 4878-6347 (+): hypothetical protein
BcellWH2_04354 (bglA_2), 6467-7825 (+): CAZyme, GH16_3
BcellWH2_04355, 7848-9188 (+): Dual-action HEIGH metallo-peptidase
BcellWH2_04356 (bglX_17), 9232-11484 (+): CAZyme, GH3